EC 2.7.1.91, sphinganine kinase (SABIO-RK enzyme)
Other names: ATP:sphinganine 1-phosphotransferase; dihydrosphingosine kinase; dihydrosphingosine kinase (phosphorylating); sphingosine kinase (phosphorylating)
Class: Transferases > Transferring phosphorous-containing groups > Phosphotransferases with an alcohol group as acceptor

Reactions measured:
- ATP + Sphingosine <-> ADP + Sphingosine 1-phosphate
- ATP + Sphinganine <-> ADP + Sphinganine 1-phosphate
- Dioleoyl phosphatidic acid + Sphingosine kinase 1 <-> Enzyme-ligand complex
- Sphingosine kinase 1 + Dipalmitoyl phosphatidic acid <-> Enzyme-ligand complex
- ATP + Phytosphingosine <-> ADP + Phytosphingosine 1-phosphate